Relations of Homo sapiens IFIT1P1 in Comparative Toxicogenomics Database, through Pathway Commons

IFIT1P1 is affected by S-(1,2-dichlorovinyl)-L-cysteine [PMID 35811015]; lipopolysaccharide [PMID 35811015].